Reactions and enzymes of one metabolic pathway
- anthocyanidin 3-O-glucosyltransferase (EC 2.4.1.115); flavonol 3-O-glucosyltransferase (EC 2.4.1.91) [Arabidopsis thaliana UGT71B1, UGT71C1, UGT71C4, UGT71D1, UGT73B3, UGT73B4, UGT73B5, UGT78D2, UGT76E12, UGT89B1]: UDP-glucose + pelargonidin = UDP + pelargonidin 3-O-glucoside
   note: anthocyanidin 3-O-glucosyltransferase; natural substrates
   ids: KEGG R06534; MetaCyc PELUDP-RXN; BRENDA BS321994
- anthocyanidin synthase (EC 1.14.20.4) [Arabidopsis thaliana LDOX]: (2R,3S,4S)-leucopelargonidin + 2-oxoglutarate + dioxygen = (4S)-2,3-dehydroleucopelargonidin + succinate + CO2 + H2O + H+
   note: natural substrates
   ids: MetaCyc LEUCPEL-RXN
- no enzyme assigned: (4S)-2,3-dehydroleucopelargonidin + H+ = pelargonidin + H2O
   note: natural substrates
   ids: MetaCyc RXN-18352
Gene names in square brackets are Swiss-Prot proteins with that EC number.

Pathway: anthocyanin biosynthesis (pelargonidin 3-O-glucoside) (MetaCyc pathway; reactions matched in BKMS-react)